Vsb1p-dependent accumulation of basic amino acids into vacuole
Organism: Saccharomyces cerevisiae S288C
Type: Gene Ontology causal activity model

Activities:
1. arginine binding, enabled by VSB1 [mutant phenotype: PMID 33704406]
   occurs in: fungal-type vacuole membrane [PMID 33704406]
   part of: basic amino acid transmembrane import into vacuole (occurs in fungal-type vacuole membrane; input arginine) [PMID 32776922]
2. activity of VSB1 [mutant phenotype: PMID 42114997]
   is causally upstream of or within L-lysine transmembrane import into vacuole [mutant phenotype: PMID 42114997]

Gene products: VSB1